MNXR136668: TRANS-RXNAVI-26524.ce.brachyexp.CPD-3604_CPD-3604

Reaction: PMF (MNXM01) [side 1] + N-acetyl-alpha-D-galactosamine (MNXM1105934) [side 1] = PMF (MNXM01) [side 2] + N-acetyl-alpha-D-galactosamine (MNXM1105934) [side 2]
Mass and charge balanced. Transport between compartments.
Compounds:
- PMF (MNXM01; mnx:PMF), H, charge 1, SMILES [H+]
- N-acetyl-alpha-D-galactosamine (MNXM1105934; chebi:40356), C8H15NO6, charge 0, SMILES CC(=O)N[C@@H]1[C@@H](O)[C@@H](O)[C@@H](CO)O[C@@H]1O

The same reaction in each source database:
- ModelSEED rxn11396 (TRANS-RXNAVI-26524.ce.brachyexp.CPD-3604_CPD-3604; N-Acetyl-D-Galactosamine transport in via proton symport): H+ [outside] + N-Acetyl-D-chondrosamine [outside] = H+ [inside] + N-Acetyl-D-chondrosamine [inside]
